Curated chemical-gene interactions, Comparative Toxicogenomics Database
Organism: Mus musculus

Interactions in context:
- [[alpha-naphthoflavone results in decreased activity of CYP1A2 protein] co-treated with [alpha-naphthoflavone results in decreased activity of CYP1A1 protein]] inhibits the reaction [aristolochic acid I results in increased abundance of [7-(deoxyadenosin-N(6)-yl)aristolactam I co-treated with the compound co-treated with 7-(deoxyadenosin-N(6)--yl)aristolactam II]] (PMID 21932800)
- CYP1A1 protein affects the reaction [[Thioctic Acid results in decreased activity of POR protein] inhibits the reaction [aristolochic acid I results in increased abundance of [7-(deoxyadenosin-N(6)-yl)aristolactam I co-treated with the compound co-treated with 7-(deoxyadenosin-N(6)--yl)aristolactam II]]] (PMID 21932800)
- [CYP1A1 protein co-treated with CYP1A2 protein] affects the reaction [[Thioctic Acid results in decreased activity of POR protein] inhibits the reaction [aristolochic acid I results in increased abundance of [7-(deoxyadenosin-N(6)-yl)aristolactam I co-treated with the compound co-treated with 7-(deoxyadenosin-N(6)--yl)aristolactam II]]] (PMID 21932800)
- CYP1A1 protein promotes the reaction [aristolochic acid I results in increased abundance of [7-(deoxyadenosin-N(6)-yl)aristolactam I co-treated with the compound co-treated with 7-(deoxyadenosin-N(6)--yl)aristolactam II]] (PMID 21932800)
- [ellipticine results in decreased activity of CYP1A1 protein] inhibits the reaction [aristolochic acid I results in increased abundance of [7-(deoxyadenosin-N(6)-yl)aristolactam I co-treated with the compound co-treated with 7-(deoxyadenosin-N(6)--yl)aristolactam II]] (PMID 21932800)
- CYP1A2 protein promotes the reaction [aristolochic acid I results in increased abundance of [7-(deoxyadenosin-N(6)-yl)aristolactam I co-treated with the compound co-treated with 7-(deoxyadenosin-N(6)--yl)aristolactam II]] (PMID 21932800)
- [furafylline results in decreased activity of CYP1A2 protein] inhibits the reaction [aristolochic acid I results in increased abundance of [7-(deoxyadenosin-N(6)-yl)aristolactam I co-treated with the compound co-treated with 7-(deoxyadenosin-N(6)--yl)aristolactam II]] (PMID 21932800)
- [Thioctic Acid results in decreased activity of POR protein] inhibits the reaction [aristolochic acid I results in increased abundance of [7-(deoxyadenosin-N(6)-yl)aristolactam I co-treated with the compound co-treated with 7-(deoxyadenosin-N(6)--yl)aristolactam II]] (PMID 21932800)

Effects on cell and tissue processes:
- [aristolochic acid I results in increased cellular response to DNA damage stimulus] which results in increased abundance of the compound, in Kidney (PMID 31602497)
- [aristolochic acid I results in increased cellular response to DNA damage stimulus] which results in increased abundance of the compound, in Liver (PMID 31602497)
- [aristolochic acid I results in increased cellular response to DNA damage stimulus] which results in increased abundance of the compound, in Urinary Bladder (PMID 31602497)
- [aristolochic acid I results in increased cellular response to DNA damage stimulus] which results in increased abundance of the compound, in Embryo, Mammalian, Fibroblasts (PMID 31602497)
- TRP53 protein affects the reaction [[aristolochic acid I results in increased cellular response to DNA damage stimulus] which results in increased abundance of the compound], in Embryo, Mammalian, Fibroblasts (PMID 31602497)

Compound: 7-(deoxyguanosin-N(2)-yl)aristolactam I (MeSH C077579)
